A compound

Properties:
- Formula: C27H35NO12
- Exact mass: 565.2159
- Mol weight: 565.57

Reactions:
- this compound + H2O <=> Ipecoside aglycone + D-Glucose (R13191, EC 3.2.1.220)
- Deacetylipecoside <=> this compound (R13192)

Pathways:
- Isoquinoline alkaloid biosynthesis (map00950)

Classification:
- Phytochemical compounds > Alkaloids > Alkaloids derived from tyrosine > Isoquinoline alkaloids

This compound is Ipecoside.
KEGG compound C09464

Cross-references:
- CAS: 15401-60-2
- PubChem: 11655
- ChEBI: 5952
- KNApSAcK: C00001868
- J-GLOBAL: J16.044J
